Organism: Homo sapiens

Regulation collected from pathway and interaction resources:
1. AR (Androgen receptor) regulates transcription of [this gene product] [HTRIdb; PMID 20610535]
2. FOXP3 (Forkhead box protein P3) regulates transcription of [this gene product] [HTRIdb; PMID 20554955]
3. MYC (Myc proto-oncogene protein) induces transcription of [this gene product] [DoRothEA-A, HTRI, HTRIdb, ReMap, RegNetwork, TRED, DoRothEA confidence A; PMID 12695333]
4. Transcription factors without a cited paper, each regulates transcription of [this gene product]: E2F1 [PAZAR, RegNetwork, TRED, DoRothEA confidence A]

Intercellular roles and location: ecm, intracellular

Target: AMPD3
Identifier: Q01432
Protein name: AMP deaminase 3